Model for SENP2-mediated modulation of Mdm2 in regulating p53
SUMO-specific protease 2 in Mdm2-mediated regulation of p53. M Jiang, et al. Cell Death Differ. 2011 Jun;18(6):1005-1015. PMC3081924, F10

Model for SENP2-mediated modulation of Mdm2 in regulating p53. The diagram illustrates the mechanism underlying the regulation of Mdm2 by the SUMO pathway to control the cellular level of p53. SENP2 regulates p53 through modulation of Mdm2. SENP2 interacts with sumoylated Mdm2 and regulates its SUMO conjugation at the PML body. The SENP2-dependent SUMO modification acts upstream of the binding of Mdm2 and p53 in the regulatory pathway. Desumoylation of Mdm2 permits its binding and ubiquitination of p53, which is then degraded through the proteolysis system

Automatic matches of the figure's words to Homo sapiens gene names (unchecked): MDM2, SENP2, PML
